Caption: Conserved interactions of the ESCRT machinery with components of the Pal/Rim signaling pathway and retroviral Gag proteins. A schematic representation (not to scale) of the two components of the Pal/Rim pathway in S. cerevisiae, Rim8 and Rim101 (PalF and PacC in A. nidulans), and the retroviral Gag proteins of Rous sarcoma virus (RSV), HIV-1, and equine infectious anemia virus (EIAV) shows the positions of the PXY, SXP, and YPX(L/I) motifs in the yeast proteins and the related PPXY, P(S/T)AP, and YPXL motifs in retroviral Gag proteins. Protein monoubiquitination is indicated. The conservation of the ESCRT machinery and associated proteins in fungi and vertebrates is highlighted. Double arrows indicate protein-protein interactions.
Paper: Recruitment of the ESCRT Machinery to a Putative Seven-Transmembrane-Domain Receptor Is Mediated by an Arrestin-Related Protein . Antonio Herrador, et al. Mol Cell Biol. 2010 Feb;30(4):897-907. PMC2815564, F8
Pathway figure: Conserved interactions of the ESCRT machinery with components of the Pal/Rim signaling pathway and retroviral Gag proteins
